Caption: Proposed role of ATM-mediated I-2 phosphorylation in the activation of PP1 and the signaling cascade in G2/M checkpoint regulation in response to IR-induced DNA damage. I-2S43p, I-2 phosphorylated at serine 43; H3 Ser10p, H3 serine 10 phosphorylation.
Paper: A Novel ATM-Dependent Pathway Regulates Protein Phosphatase 1 in Response to DNA Damage  . Xi Tang, et al. Mol Cell Biol. 2008 Apr;28(8):2559-2566. PMC2293124, F7
Pathway figure: Proposed role of ATM-mediated I-2 phosphorylation in the activation of PP1 and the signaling cascade in G2/M checkpoint regulation in response to IR-induced DNA damage
